Thyroxine (T4) in serum, Decreased leads to Increase, Insulin resistance
Key event relationship 2865, AOP-Wiki
Upstream event: Thyroxine (T4) in serum, Decreased
Downstream event: Increase, Insulin resistance

Taxa (evidence): human (moderate), rat (high)
Life stages: Adult (moderate)
Sex: Mixed (moderate)

Part of:
- Succinate dehydrogenase inhibition leading to increased insulin resistance through reduction in circulating thyroxine (AOP 457)

Description:
Hypothyroidism in rats and humans leads to an increase in insulin resistance, as determined from in vivo or ex vivo measurements.

Evidence collection:
Step 1: Identify primary evidence for clinical overt hypothyroidism leading to increase in IR
In order to focus on T4 changes, rather than widespread changes to the hypothalamus-pituitary axis that can be involved in sub-clinical hypothyroidism, a search was made to identify clinical studies messing insulin resistance in the presence of T4 reduction below normal levels (overt hypothyroidism).
The following Pubmed search was performed on 18/04/2023, returning 3 relevant references, spanning the period 2012 - 2021 (Prats-Puig et al; 2012, Nada, 2013; Stepanek et al, 2021).

Weight of evidence:
Impact of clinical overt hypothyroidism on insulin resistance
- In a cross-sectional study of 234 euthyroid prepubertal children (113 boys, 121 girls) in Spain, HOMA-IR was compared to serum free T4 (Prats-Puig et al, 2012):
- For boys, there was no significant difference.
- For girls, HOMA-IR increased 30% from the highest to the lowest tertile of serum free T4.
- In two groups of healthy S.W. Asian females, 27 with overt hypothyroidism and 15 euthyroid, matched for age and BMI, there was no significant difference between the groups for fasting plasma glucose, insulin or HOMA-IR. Six months after starting thyroxine therapy to return the hypothyroid individuals to the euthyroid state, there was no significant change in fasting glucose or HOMA-IR, although fasting insulin had increased significantly above the level measured originally in the euthyroid cohort. However, the relevant parameters in the euthyroid group were not measured, so no longitudinal comparison was possible.
- In a study of 1425 middle-aged individuals (317 male, 1108 female) in Poland, divided into 3 groups (euthyroid (EU), subclinical hypothyroidism (SH) and overt hypothyroidism(OH)), HOMA-IR, fasting insulin and two-hour levels of oral glucose tolerance test (OGTT) showed steady, yet insignificant increases from the EU, through SH to OH states (Stepanek et al, 2021). Free T4 showed a positive, but not signicant, correlation with HOMA-IR. The ratio of free T3/free T4 was strongly and sigificantly correlated with HOMA-IR. This indicates that if free T4 decreases, then HOMA-IR will increase if T3 simultaneously decreases to a proportionally lesser extent than T4.
Evidence gleaned from in vivo and ex vivo rodent studies
In vivo and ex vivo experiments in the rat indicate an increase in insulin resistance in hypothyroidism. In young (50-60g) and old (160g) male Wistar rats made hypothyroid by administration of propylthiouracil for 4-5 weeks, leading to dramatic reduction in plasma triiodothyronine (T3) concentration, plasma glucose concentration was increased (approximately 10%) in the presence of an approximately 50% (but not significant) insulin concentration increase, compared to euthyroid animals (Dimitriadis et al, 1989). In a soleus muscle preparation from hypothyroid animals, total glucose disposition was decreased compared to a preparation from euthyroid animals:
- rates of lactate formation and glucose oxidation were decreased at all insulin concentrations tested, from physiological to supraphysiological;
- rate of glycogen synthesis was decreased at supraphysiological insulin concentrations.

Known modulating factors:
Modulating Factor (MF) | MF Specification | Effect(s) on the KER | Reference(s)
| | |

References:
Brenta, G. (2011), "Why can insulin resistance be a natural consequence of thyroid dysfunction?", Journal of Thyroid Research, Vol 2011, Article ID 152850.
Dimitriadis, G.D. et al (1989) "Effects of hypothyroidism on the sensitivity of glycolysis and glycogen synthesis to insulin in the soleus muscle of the rat", Biochemical Journal, Vol 257, pp369-373.
Nada, A.M. (2013), "Effect of treatment of overt hypothyroidism on insulin resistance", World Journal of Diabetes, Vol 4, pp 157-61.
Prats-Puig, A. et al (2012), "Relative hypothyroidism, insulin resistance and increased visceral fat in euthyroid prepubertal girls with low-normal serum and free thyroxine", Obesity (Silver Spring), Vol 20, pp 1455-61.
Stepanek, L. et al (2021), "Free triiodothyronine/free thyroxine (FT3/FT4) ratio is strongly associated with insulin resistance in euthyroid and hypothyroid adults: a cross-sectional study", Endokrynologia Polska, Vol 72, pp 8-13.